Reaction: PMF (MNXM01) [side 1] + Tryptophanyl-Prolyl-Valine (MNXM744947) [side 1] = PMF (MNXM01) [side 2] + Tryptophanyl-Prolyl-Valine (MNXM744947) [side 2]
Mass and charge balanced. Transport between compartments.
Compounds:
- PMF (MNXM01; mnx:PMF), H, charge 1, SMILES [H+]
- Tryptophanyl-Prolyl-Valine (MNXM744947; biggM:trpproval), C21H28N4O4, charge 0, SMILES CC(C)[C@@H](NC(=O)[C@H]1CCCN1C(=O)[C@H](N)CC1=CNC2=C1C=CC=C2)C(=O)O

The same reaction in each source database:
- BiGG: H+ [cytosol] + Tryptophanyl-Prolyl-Valine [cytosol] = H+ [extracellular] + Tryptophanyl-Prolyl-Valine [extracellular]
- VMH: h [extracellular] + Tryptophanyl-Prolyl-Valine [extracellular] => h [cytosol] + Tryptophanyl-Prolyl-Valine [cytosol]

Names: Transport of TrpProVal, Extracellular

Source identifiers: BiGG TRPPROVALt, VMH TRPPROVALt
MetaNetX MNXR163090
